Pathway: heme A biosynthesis
Organism: Nitrosospira multiformis (strain ATCC 25196 / NCIMB 11849 / C 71)

Class: Porphyrin-containing compound metabolism

Sub-pathway: heme A from heme O
Step 1 of 1: Heme A synthase, gene ctaA (Nmul_A1204), UniProt Q2Y9R4, EC 1.17.99.9
  Fe(II)-heme o + 2 A + H2O => Fe(II)-heme a + 2 AH2 [RHEA:63388]
  Cofactors: heme b
  Location: Cell membrane; Multi-pass membrane protein
  Evidence for the pathway: by sequence model
